1-Methyl-3-isobutylxanthine
Cavia, Comparative Toxicogenomics Database, MeSH D015056

Effects on cell and tissue processes:
- 1-Methyl-3-isobutylxanthine results in increased lipid catabolic process, in Adipocytes (PMID 7910434)
- Alprostadil inhibits the reaction [1-Methyl-3-isobutylxanthine results in increased lipid catabolic process], in Adipocytes (PMID 7910434)
- Brimonidine Tartrate inhibits the reaction [1-Methyl-3-isobutylxanthine results in increased lipid catabolic process], in Adipocytes (PMID 7910434)
- Clonidine inhibits the reaction [1-Methyl-3-isobutylxanthine results in increased lipid catabolic process], in Adipocytes (PMID 7910434)
- Phenylisopropyladenosine inhibits the reaction [1-Methyl-3-isobutylxanthine results in increased lipid catabolic process], in Adipocytes (PMID 7910434)
